Ganglioside GQ1b (d18:1(4E))
============================

SwissLipids class SLM:000389694.
Abbreviation: GQ1b(d18:1(4E))
Synonyms: alpha-N-acetylneuraminosyl-(2->8)-alpha-N-acetylneuraminosyl-(2->3)-beta-D-galactosyl-(1->3)-N-acetyl-beta-D-galactosaminyl-(1->4)-[alpha-N-acetylneuraminosyl-(2->8)-alpha-N-acetylneuraminosyl-(2->3)]-beta-D-galactosyl-(1->4)-beta-D-glucosyl-(1<->1')-ceramide | alpha-N-acetylneuraminosyl-(2->8)-alpha-N-acetylneuraminosyl-(2->3)-beta-D-galactosyl-(1->3)-N-acetyl-beta-D-galactosaminyl-(1->4)-[alpha-N-acetylneuraminosyl-(2->8)-alpha-N-acetylneuraminosyl-(2->3)]-beta-D-galactosyl-(1->4)-beta-D-glucosyl-(1<->1')-N-acyl-sphing-4-enine | Ganglioside GQ1b (d18:1(4E))
Parent class: Ganglioside GQ1b
Formula: C89H143N6O55R
SMILES: CCCCCCCCCCCCC\C=C\[C@@H](O)[C@H](CO[C@@H]1O[C@H](CO)[C@@H](O[C@@H]2O[C@H](CO)[C@H](O[C@@H]3O[C@H](CO)[C@H](O)[C@H](O[C@@H]4O[C@H](CO)[C@H](O)[C@H](O[C@@]5(C[C@H](O)[C@@H](NC(C)=O)[C@@H](O5)[C@H](O)[C@@H](CO)O[C@@]5(C[C@H](O)[C@@H](NC(C)=O)[C@@H](O5)[C@H](O)[C@H](O)CO)C([O-])=O)C([O-])=O)[C@H]4O)[C@H]3NC(C)=O)[C@H](O[C@@]3(C[C@H](O)[C@@H](NC(C)=O)[C@@H](O3)[C@H](O)[C@@H](CO)O[C@@]3(C[C@H](O)[C@@H](NC(C)=O)[C@@H](O3)[C@H](O)[C@H](O)CO)C([O-])=O)C([O-])=O)[C@H]2O)[C@H](O)[C@H]1O)NC([*])=O
ChEBI: CHEBI:78455
Lipid structures in the class: 85
PMIDs: 11980897, 8706663, 8910600, 9199191